sodium arsenite (part 33 of 66)
Homo sapiens, Comparative Toxicogenomics Database, MeSH C017947

- [[sodium arsenite results in increased abundance of Arsenic] co-treated with [manganese chloride results in increased abundance of Manganese]] results in increased expression of NAT10 mRNA (PMID 39836092)
- [sodium arsenite results in increased abundance of Arsenic] which results in increased expression of NAT10 mRNA (PMID 39836092)
- [[sodium arsenite results in increased abundance of Arsenic] co-treated with [manganese chloride results in increased abundance of Manganese]] results in increased expression of NAT8L mRNA (PMID 39836092)
- [[sodium arsenite results in increased abundance of Arsenic] co-treated with [manganese chloride results in increased abundance of Manganese]] results in decreased expression of NAV1 mRNA (PMID 39836092)
- [sodium arsenite results in increased abundance of Arsenic] which results in decreased expression of NAV1 mRNA (PMID 39836092)
- [[sodium arsenite results in increased abundance of Arsenic] co-treated with [manganese chloride results in increased abundance of Manganese]] results in decreased expression of NAV2 mRNA (PMID 39836092)
- [sodium arsenite results in increased abundance of Arsenic] which results in decreased expression of NAV2 mRNA (PMID 39836092)
- [[sodium arsenite results in increased abundance of Arsenic] co-treated with [manganese chloride results in increased abundance of Manganese]] results in increased expression of NAV3 mRNA (PMID 39836092)
- [sodium arsenite results in increased abundance of Arsenic] which results in increased expression of NAV3 mRNA (PMID 39836092)
- [[sodium arsenite results in increased abundance of Arsenic] co-treated with [manganese chloride results in increased abundance of Manganese]] results in decreased expression of NBEAL1 mRNA (PMID 39836092)
- [sodium arsenite results in increased abundance of Arsenic] which results in increased expression of NBN protein (PMID 35513056)
- [[sodium arsenite results in increased abundance of Arsenic] co-treated with [manganese chloride results in increased abundance of Manganese]] results in decreased expression of NBPF1 mRNA (PMID 39836092)
- [sodium arsenite results in increased abundance of Arsenic] which results in decreased expression of NBPF1 mRNA (PMID 39836092)
- [sodium arsenite results in increased abundance of Arsenic] which results in decreased expression of NBPF10 mRNA (PMID 39836092)
- [sodium arsenite results in increased abundance of Arsenic] which results in decreased expression of NBPF19 mRNA (PMID 39836092)
- [sodium arsenite results in increased abundance of Arsenic] which results in decreased expression of NBPF20 mRNA (PMID 39836092)
- NBR1 protein affects the reaction [sodium arsenite results in increased cleavage of PARP1 protein] (PMID 38678786)
- sodium arsenite results in decreased expression of and affects the splicing of NCAM2 mRNA (PMID 25879800)
- [[sodium arsenite results in increased abundance of Arsenic] co-treated with [manganese chloride results in increased abundance of Manganese]] results in decreased expression of NCAPD2 mRNA (PMID 39836092)
- [sodium arsenite results in increased abundance of Arsenic] which results in decreased expression of NCAPD2 mRNA (PMID 39836092)
- [sodium arsenite results in increased abundance of Arsenic] which results in decreased expression of NCAPG mRNA (PMID 39836092)
- [[sodium arsenite results in increased abundance of Arsenic] co-treated with [manganese chloride results in increased abundance of Manganese]] results in increased expression of NCBP2AS2 mRNA (PMID 39836092)
- [sodium arsenite results in increased abundance of Arsenic] which results in increased expression of NCBP2AS2 mRNA (PMID 39836092)
- SFPQ protein affects the reaction [sodium arsenite results in increased expression of NCF2 mRNA] (PMID 32066060)
- [sodium arsenite results in increased abundance of arsenite] which results in increased expression of NCF2 mRNA (PMID 38630284)
- [[sodium arsenite results in increased abundance of Arsenic] co-treated with [manganese chloride results in increased abundance of Manganese]] results in decreased expression of NCKIPSD mRNA (PMID 39836092)
- [sodium arsenite results in increased abundance of Arsenic] which results in decreased expression of NCKIPSD mRNA (PMID 39836092)
- [sodium arsenite results in increased abundance of Arsenic] which results in increased expression of NCL mRNA (PMID 39836092)
- [[sodium arsenite results in increased abundance of Arsenic] co-treated with [manganese chloride results in increased abundance of Manganese]] results in increased expression of NCLN mRNA (PMID 39836092)
- [sodium arsenite results in increased abundance of Arsenic] which results in increased expression of NCLN mRNA (PMID 39836092)
- [[sodium arsenite results in increased abundance of Arsenic] co-treated with [manganese chloride results in increased abundance of Manganese]] results in decreased expression of NCOA2 mRNA (PMID 39836092)
- [sodium arsenite co-treated with Tretinoin] results in decreased expression of NCOA7 protein (PMID 39571964)
- [[sodium arsenite results in increased abundance of Arsenic] co-treated with [manganese chloride results in increased abundance of Manganese]] results in decreased expression of NCOR2 mRNA (PMID 39836092)
- [[sodium arsenite results in increased abundance of Arsenic] co-treated with [manganese chloride results in increased abundance of Manganese]] results in increased expression of NCR3LG1 mRNA (PMID 39836092)
- [sodium arsenite results in increased abundance of Arsenic] which results in increased expression of NCR3LG1 mRNA (PMID 39836092)
- [[sodium arsenite results in increased abundance of Arsenic] co-treated with [manganese chloride results in increased abundance of Manganese]] results in decreased expression of ND5 mRNA (PMID 39836092)
- [sodium arsenite results in increased abundance of Arsenic] which results in increased expression of NDFIP1 mRNA (PMID 39836092)
- [[sodium arsenite results in increased abundance of Arsenic] co-treated with [manganese chloride results in increased abundance of Manganese]] results in decreased expression of NDRG3 mRNA (PMID 39836092)
- [sodium arsenite results in increased abundance of Arsenic] which results in decreased expression of NDRG3 mRNA (PMID 39836092)
- [sodium arsenite results in increased abundance of Arsenic] which results in decreased expression of NDST2 mRNA (PMID 39836092)
- [sodium arsenite co-treated with Tretinoin] results in decreased expression of NDUFA10 protein (PMID 39571964)
- [sodium arsenite results in increased abundance of Arsenic] which results in decreased expression of NDUFA10 mRNA (PMID 39836092)
- [sodium arsenite results in increased abundance of Arsenic] which results in increased expression of NDUFA12 mRNA (PMID 39836092)
- [sodium arsenite results in increased abundance of Arsenic] which results in increased expression of NDUFA3 mRNA (PMID 39836092)
- [sodium arsenite co-treated with Tretinoin] results in increased expression of NDUFA8 protein (PMID 39571964)
- [[sodium arsenite results in increased abundance of Arsenic] co-treated with [manganese chloride results in increased abundance of Manganese]] results in increased expression of NDUFAB1 mRNA (PMID 39836092)
- [sodium arsenite results in increased abundance of Arsenic] which results in increased expression of NDUFAB1 mRNA (PMID 39836092)
- [[sodium arsenite results in increased abundance of Arsenic] co-treated with [manganese chloride results in increased abundance of Manganese]] results in increased expression of NDUFAF2 mRNA (PMID 39836092)
- [sodium arsenite results in increased abundance of Arsenic] which results in increased expression of NDUFAF2 mRNA (PMID 39836092)
- [[sodium arsenite results in increased abundance of Arsenic] co-treated with [manganese chloride results in increased abundance of Manganese]] results in increased expression of NDUFAF4 mRNA (PMID 39836092)
- [sodium arsenite results in increased abundance of Arsenic] which results in increased expression of NDUFAF4 mRNA (PMID 39836092)
- [sodium arsenite results in increased abundance of Arsenic] which results in increased expression of NDUFAF5 mRNA (PMID 39836092)
- [sodium arsenite results in increased abundance of Arsenic] which results in decreased expression of NDUFB10 mRNA (PMID 39836092)
- [[sodium arsenite results in increased abundance of Arsenic] co-treated with [manganese chloride results in increased abundance of Manganese]] results in increased expression of NDUFB11 mRNA (PMID 39836092)
- [sodium arsenite results in increased abundance of Arsenic] which results in increased expression of NDUFB11 mRNA (PMID 39836092)
- [[sodium arsenite results in increased abundance of Arsenic] co-treated with [manganese chloride results in increased abundance of Manganese]] results in increased expression of NDUFB2 mRNA (PMID 39836092)
- [sodium arsenite results in increased abundance of Arsenic] which results in increased expression of NDUFB2 mRNA (PMID 39836092)
- [sodium arsenite results in increased abundance of Arsenic] which results in increased expression of NDUFB5 mRNA (PMID 39836092)
- [[sodium arsenite results in increased abundance of Arsenic] co-treated with [manganese chloride results in increased abundance of Manganese]] results in increased expression of NDUFB7 mRNA (PMID 39836092)
- [[sodium arsenite results in increased abundance of Arsenic] co-treated with [manganese chloride results in increased abundance of Manganese]] results in decreased expression of NDUFS2 mRNA (PMID 39836092)
- [sodium arsenite results in increased abundance of Arsenic] which results in decreased expression of NDUFS2 mRNA (PMID 39836092)
- [sodium arsenite results in increased abundance of Arsenic] which results in increased expression of NDUFS3 mRNA (PMID 39836092)
- [sodium arsenite results in increased abundance of Arsenic] which results in decreased expression of NDUFS6 mRNA (PMID 39836092)
- [sodium arsenite results in increased abundance of Arsenic] which results in increased expression of NDUFV3 mRNA (PMID 39836092)
- [[sodium arsenite results in increased abundance of Arsenic] co-treated with [manganese chloride results in increased abundance of Manganese]] results in increased expression of NECAP1 mRNA (PMID 39836092)
- [[sodium arsenite results in increased abundance of Arsenic] co-treated with [manganese chloride results in increased abundance of Manganese]] results in increased expression of NECTIN3 mRNA (PMID 39836092)
- [[sodium arsenite results in increased abundance of Arsenic] co-treated with [manganese chloride results in increased abundance of Manganese]] results in increased expression of NEDD4 mRNA (PMID 39836092)
- [sodium arsenite results in increased abundance of Arsenic] which results in increased expression of NEDD4 mRNA (PMID 39836092)
- monoisoamyl-2,3-dimercaptosuccinate inhibits the reaction [sodium arsenite results in decreased expression of NEFH mRNA] (PMID 19615344)
- sodium arsenite results in decreased expression of and affects the splicing of NEGR1-IT1 mRNA (PMID 25879800)
- [[sodium arsenite results in increased abundance of Arsenic] co-treated with [manganese chloride results in increased abundance of Manganese]] results in increased expression of NEK4 mRNA (PMID 39836092)
- [sodium arsenite results in increased abundance of Arsenic] which results in increased expression of NEK4 mRNA (PMID 39836092)
- [[sodium arsenite results in increased abundance of Arsenic] co-treated with [manganese chloride results in increased abundance of Manganese]] results in decreased expression of NEK6 mRNA (PMID 39836092)
- [sodium arsenite results in increased abundance of Arsenic] which results in decreased expression of NEK6 mRNA (PMID 39836092)
- [[sodium arsenite results in increased abundance of Arsenic] co-treated with [manganese chloride results in increased abundance of Manganese]] results in decreased expression of NEK9 mRNA (PMID 39836092)
- [[sodium arsenite results in increased abundance of Arsenic] co-treated with [manganese chloride results in increased abundance of Manganese]] results in decreased expression of NELFCD mRNA (PMID 39836092)
- [sodium arsenite results in increased abundance of Arsenic] which results in decreased expression of NELFCD mRNA (PMID 39836092)
- [sodium arsenite results in increased abundance of Arsenic] which results in increased expression of NEMP1 mRNA (PMID 39836092)
- [sodium arsenite results in increased abundance of Arsenic] which results in decreased expression of NEO1 mRNA (PMID 39836092)
- monoisoamyl-2,3-dimercaptosuccinate inhibits the reaction [sodium arsenite results in decreased expression of NES mRNA] (PMID 19615344)
- PANX2 protein promotes the reaction [sodium arsenite results in increased expression of NES mRNA] (PMID 37939567)
- TRIM16L protein promotes the reaction [sodium arsenite results in increased expression of NES mRNA] (PMID 37939567)
- [[sodium arsenite results in increased abundance of Arsenic] co-treated with [manganese chloride results in increased abundance of Manganese]] results in decreased expression of NET1 mRNA (PMID 39836092)
- [sodium arsenite results in increased abundance of Arsenic] which results in decreased expression of NET1 mRNA (PMID 39836092)
- [[sodium arsenite results in increased abundance of Arsenic] co-treated with [manganese chloride results in increased abundance of Manganese]] results in decreased expression of NETO1 mRNA (PMID 39836092)
- [sodium arsenite results in increased abundance of Arsenic] which results in decreased expression of NETO1 mRNA (PMID 39836092)
- [[sodium arsenite results in increased abundance of Arsenic] co-treated with [manganese chloride results in increased abundance of Manganese]] results in decreased expression of NETO2 mRNA (PMID 39836092)
- [sodium arsenite results in increased abundance of Arsenic] which results in decreased expression of NETO2 mRNA (PMID 39836092)
- [sodium arsenite co-treated with monoisoamyl-2,3-dimercaptosuccinate] results in decreased expression of NEUROG3 mRNA (PMID 19615344)
- [[sodium arsenite results in increased abundance of Arsenic] co-treated with [manganese chloride results in increased abundance of Manganese]] results in increased expression of NEXN mRNA (PMID 39836092)
- [sodium arsenite results in increased abundance of Arsenic] which results in increased expression of NEXN mRNA (PMID 39836092)
- acetovanillone inhibits the reaction [[sodium arsenite results in increased abundance of arsenite] which affects the localization of NFATC1 protein] (PMID 22564430)
- diphenyleneiodonium inhibits the reaction [[sodium arsenite results in increased abundance of arsenite] which affects the localization of NFATC1 protein] (PMID 22564430)
- Mn(III) 5,10,15,20-tetrakis(N-methylpyridinium-2-yl)porphyrin inhibits the reaction [[sodium arsenite results in increased abundance of arsenite] which affects the localization of NFATC1 protein] (PMID 22564430)
- sodium arsenite affects the expression of and results in decreased phosphorylation of NFATC1 protein (PMID 29528074)
- [sodium arsenite results in increased abundance of arsenite] which affects the localization of NFATC1 protein (PMID 22564430)
- U 0126 affects the reaction [sodium arsenite affects the expression of NFATC1 protein] (PMID 29528074)
- Ethanol promotes the reaction [sodium arsenite results in increased expression of NFATC3 mRNA] (PMID 26220687)
- [sodium arsenite co-treated with Ethanol] affects the localization of NFATC3 protein (PMID 26220687)
- [sodium arsenite co-treated with Ethanol] results in increased expression of NFATC3 protein (PMID 26220687)
- sodium arsenite promotes the reaction [Ethanol results in increased expression of NFATC3 mRNA] (PMID 26220687)
- NFATC4 protein promotes the reaction [sodium arsenite results in increased expression of PTGS2 protein] (PMID 16809336)
- Brefeldin A affects the reaction [sodium arsenite affects the localization of NFE2L1 protein] (PMID 20805060)
- NFE2L1 protein affects the reaction [sodium arsenite results in increased expression of NQO1 mRNA] (PMID 20805060)
- [NFE2L1 protein alternative form co-treated with [sodium arsenite results in increased abundance of Arsenic]] results in increased expression of NFE2L2 mRNA (PMID 32188015)
- [NFE2L1 protein alternative form co-treated with [sodium arsenite results in increased abundance of Arsenic]] results in increased expression of NQO1 mRNA (PMID 32188015)
- NFE2L1 protein alternative form inhibits the reaction [[sodium arsenite results in increased abundance of Arsenic] which results in decreased expression of XPC mRNA] (PMID 32188015)
- NFE2L1 protein alternative form inhibits the reaction [[sodium arsenite results in increased abundance of Arsenic] which results in increased cleavage of PARP1 protein] (PMID 32188015)
- NFE2L1 protein alternative form promotes the reaction [[sodium arsenite results in increased abundance of Arsenic] which results in increased expression of NFE2L2 protein] (PMID 32188015)
- NFE2L1 protein alternative form results in decreased susceptibility to [sodium arsenite results in increased abundance of Arsenic] (PMID 32188015)
- sodium arsenite promotes the reaction [NFE2L1 protein binds to NQO1 promoter] (PMID 20805060)
- [sodium arsenite results in increased abundance of Arsenic] which results in increased expression of and affects the localization of NFE2L1 protein alternative form (PMID 32188015)
- Tunicamycin affects the reaction [sodium arsenite affects the localization of NFE2L1 protein] (PMID 20805060)
- [2,2',4,4'-tetrabromodiphenyl ether co-treated with [sodium arsenite results in increased abundance of Arsenic]] results in decreased expression of NFE2L2 mRNA (PMID 39922519)
- 2-(2-amino-3-methoxyphenyl)-4H-1-benzopyran-4-one inhibits the reaction [sodium arsenite affects the localization of NFE2L2 protein] (PMID 25201354)
- Acetylcysteine inhibits the reaction [sodium arsenite affects the localization of NFE2L2 protein] (PMID 16959797, 26291278)
- Acetylcysteine inhibits the reaction [sodium arsenite promotes the reaction [NFE2L2 protein binds to NQO1 promoter]] (PMID 30309986)
- Brefeldin A inhibits the reaction [sodium arsenite results in increased activity of NFE2L2 protein] (PMID 20805060)
- Calcitriol promotes the reaction [sodium arsenite results in increased expression of NFE2L2 protein] (PMID 37968493)
- Curcumin promotes the reaction [sodium arsenite results in increased expression of NFE2L2 protein] (PMID 34758851)
- Cycloheximide inhibits the reaction [sodium arsenite results in increased expression of NFE2L2 protein] (PMID 27286880)
- Decitabine inhibits the reaction [sodium arsenite results in increased expression of NFE2L2 protein] (PMID 26409248)
- diacetyldichlorofluorescein inhibits the reaction [sodium arsenite affects the localization of NFE2L2 protein] (PMID 16959797)
- epigallocatechin gallate inhibits the reaction [sodium arsenite results in increased expression of NFE2L2 protein] (PMID 38146662)
- ferrostatin-1 inhibits the reaction [sodium arsenite results in decreased expression of NFE2L2 protein] (PMID 39414034)
- ferulic acid inhibits the reaction [[sodium arsenite results in increased abundance of Arsenic] which results in decreased expression of NFE2L2 protein] (PMID 38881217)
- KT 5823 inhibits the reaction [sodium arsenite results in increased expression of NFE2L2 mRNA] (PMID 27774770)
- KT 5823 inhibits the reaction [sodium arsenite results in increased expression of NFE2L2 protein] (PMID 27774770)
- NFE2L2 gene mutant form inhibits the reaction [sodium arsenite affects the localization of NFE2L2 protein] (PMID 26291278, 26291278)
- NFE2L2 gene mutant form results in decreased susceptibility to sodium arsenite (PMID 32682831)
- NFE2L2 gene SNP affects the susceptibility to sodium arsenite (PMID 26039680)
- NFE2L2 mutant form inhibits the reaction [sodium arsenite results in increased expression of NQO1 protein] (PMID 24161444)
- NFE2L2 protein affects the reaction [[Curcumin co-treated with sodium arsenite] promotes the reaction TFEB protein] (PMID 34758851)
- NFE2L2 protein affects the reaction [Curcumin promotes the reaction [sodium arsenite results in decreased expression of SOD2 protein]] (PMID 34758851)
- NFE2L2 protein affects the reaction [Curcumin promotes the reaction [sodium arsenite results in increased expression of SQSTM1 protein]] (PMID 34758851)
- NFE2L2 protein affects the reaction [[sodium arsenite results in increased abundance of arsenite] which results in increased expression of SQSTM1 mRNA] (PMID 31781319)
- NFE2L2 protein affects the reaction [[sodium arsenite results in increased abundance of arsenite] which results in increased expression of SQSTM1 protein] (PMID 31781319)
- NFE2L2 protein affects the reaction [sodium arsenite results in increased expression of NQO1 protein] (PMID 33261869)
- NFE2L2 protein inhibits the reaction [sodium arsenite results in increased expression of UBC mRNA] (PMID 30186748)
- NFE2L2 protein promotes the reaction [sodium arsenite results in increased expression of NQO1 mRNA] (PMID 28125038, 33814512)
- NFE2L2 protein promotes the reaction [sodium arsenite results in increased expression of SQSTM1 mRNA] (PMID 28125038)
- NFE2L2 protein promotes the reaction [sodium arsenite results in increased expression of SQSTM1 protein] (PMID 28125038)
- NFE2L2 protein results in decreased susceptibility to sodium arsenite (PMID 17765279)
- NFE2L2 protein results in increased susceptibility to sodium arsenite (PMID 27286880)
- NOX4 protein promotes the reaction [sodium arsenite results in increased activity of NFE2L2 protein] (PMID 27286880)
- Potassium Dichromate inhibits the reaction [sodium arsenite results in increased localization of NFE2L2 protein] (PMID 16775837)
- sodium arsenite affects the localization of and results in increased activity of NFE2L2 protein (PMID 20100676)
- [sodium arsenite co-treated with daphnetin] results in increased expression of NFE2L2 protein (PMID 30738023)
- sodium arsenite promotes the reaction [NFE2L2 protein binds to NQO1 promoter] (PMID 30186748, 30309986)
- sodium arsenite results in decreased ubiquitination of and results in decreased degradation of NFE2L2 protein (PMID 18417180)
- [sodium arsenite results in increased abundance of Arsenic] which results in decreased expression of NFE2L2 protein (PMID 38881217)
- [sodium arsenite results in increased abundance of Arsenic] which results in increased expression of NFE2L2 mRNA (PMID 33434570)
- [sodium arsenite results in increased abundance of Arsenic] which results in increased expression of NFE2L2 protein (PMID 32188015, 33434570)
- [sodium arsenite results in increased abundance of arsenite] which results in increased expression of NFE2L2 mRNA (PMID 31781319)
- [sodium arsenite results in increased abundance of arsenite] which results in increased expression of NFE2L2 protein (PMID 31781319)
- sodium arsenite results in increased expression of and affects the localization of NFE2L2 protein (PMID 23738048, 25201354, 28229933)
- sodium arsenite results in increased expression of and results in decreased degradation of and results in increased localization of NFE2L2 protein (PMID 18629308)
- sodium arsenite results in increased expression of and results in increased activity of NFE2L2 protein (PMID 23589329)
- SQSTM1 protein affects the reaction [[sodium arsenite results in increased abundance of arsenite] which results in increased expression of NFE2L2 protein] (PMID 31781319)
- SQSTM1 protein promotes the reaction [sodium arsenite results in increased expression of and results in increased activity of NFE2L2 protein] (PMID 23589329)
- tetramethylpyrazine inhibits the reaction [sodium arsenite results in increased expression of NFE2L2 protein] (PMID 26404762)
- Thapsigargin inhibits the reaction [sodium arsenite results in increased activity of NFE2L2 protein] (PMID 20805060)
- Tretinoin inhibits the reaction [sodium arsenite results in increased expression of NFE2L2 protein] (PMID 30309986)
- tubastatin A inhibits the reaction [sodium arsenite results in increased expression of NFE2L2 protein] (PMID 22367689)
- Tunicamycin inhibits the reaction [sodium arsenite results in increased activity of NFE2L2 protein] (PMID 20805060)
- U 0126 inhibits the reaction [sodium arsenite results in increased expression of NFE2L2 protein] (PMID 27286880)
- VDR protein affects the reaction [sodium arsenite results in increased expression of NFE2L2 protein] (PMID 37968493)
- [sodium arsenite results in increased abundance of Arsenic] which results in increased expression of NFIA mRNA (PMID 39836092)
- [[sodium arsenite results in increased abundance of Arsenic] co-treated with [manganese chloride results in increased abundance of Manganese]] results in decreased expression of NFIB mRNA (PMID 39836092)
- [sodium arsenite results in increased abundance of Arsenic] which results in decreased expression of NFIB mRNA (PMID 39836092)
- [sodium arsenite co-treated with Cadmium Chloride co-treated with chromic oxide co-treated with chromous chloride co-treated with lead acetate] results in increased expression of NFIX mRNA (PMID 12634122)
- [Glucose results in increased susceptibility to sodium arsenite] which results in increased expression of NFKB1 mRNA (PMID 28264687)
- pyrazolanthrone affects the reaction [sodium arsenite affects the expression of NFKB1 protein] (PMID 29528074)
- [RELA protein co-treated with NFKB1 protein] results in decreased susceptibility to sodium arsenite (PMID 15028728)
- [sodium arsenite co-treated with monomethylarsonic acid co-treated with Cacodylic Acid] affects the expression of NFKB1 mRNA (PMID 23192986)
- sodium arsenite results in decreased activity of [RELA protein binds to NFKB1 protein] (PMID 15028728)
- U 0126 affects the reaction [sodium arsenite affects the expression of NFKB1 protein] (PMID 29528074)
- caffeic acid phenethyl ester inhibits the reaction [sodium arsenite results in increased expression of NFKB2 protein] (PMID 20420878)
- [[sodium arsenite results in increased abundance of Arsenic] co-treated with [manganese chloride results in increased abundance of Manganese]] results in increased expression of NFKB2 mRNA (PMID 39836092)
- [sodium arsenite results in increased abundance of Arsenic] which results in increased expression of NFKB2 mRNA (PMID 39836092)
- 3-(4-methylphenylsulfonyl)-2-propenenitrile inhibits the reaction [sodium arsenite results in increased expression of NFKBIA mRNA] (PMID 35298964)
- 3-(4-methylphenylsulfonyl)-2-propenenitrile inhibits the reaction [sodium arsenite results in increased phosphorylation of NFKBIA protein] (PMID 35298964)
- 4(2'-aminoethyl)amino-1,8-dimethylimidazo(1,2-a)quinoxaline inhibits the reaction [sodium arsenite results in increased expression of NFKBIA protein modified form] (PMID 23219847)
- [sodium arsenite co-treated with Ethanol] results in decreased expression of NFKBIA protein (PMID 26220687)
- sodium arsenite inhibits the reaction [TNF protein results in increased degradation of NFKBIA protein] (PMID 10799907)
- sodium arsenite results in decreased susceptibility to [TNF protein results in increased degradation of NFKBIA protein] (PMID 21761924)
- [sodium arsenite results in increased abundance of Arsenic] which results in increased expression of NFKBIA mRNA (PMID 39836092)
- sodium arsenite results in increased phosphorylation of and results in increased degradation of NFKBIA protein (PMID 11835400)
- sodium arsenite results in increased phosphorylation of and results in increased degradation of NFKBIB protein (PMID 11835400)
- [[sodium arsenite results in increased abundance of Arsenic] co-treated with [manganese chloride results in increased abundance of Manganese]] results in decreased expression of NFKBIZ mRNA (PMID 39836092)
- [sodium arsenite results in increased abundance of Arsenic] which results in decreased expression of NFKBIZ mRNA (PMID 39836092)
- [[sodium arsenite results in increased abundance of Arsenic] co-treated with [manganese chloride results in increased abundance of Manganese]] results in increased expression of NFRKB mRNA (PMID 39836092)
- [sodium arsenite results in increased abundance of Arsenic] which results in increased expression of NFX1 mRNA (PMID 39836092)
- [sodium arsenite results in increased abundance of Arsenic] which results in increased expression of NFYA mRNA (PMID 39836092)
- [sodium arsenite co-treated with Tretinoin] results in increased expression of NFYB protein (PMID 39571964)
- [[sodium arsenite results in increased abundance of Arsenic] co-treated with [manganese chloride results in increased abundance of Manganese]] results in decreased expression of NGEF mRNA (PMID 39836092)
- [sodium arsenite results in increased abundance of Arsenic] which results in decreased expression of NGEF mRNA (PMID 39836092)
- sodium arsenite promotes the reaction [NGLY1 protein binds to UBXN1 protein] (PMID 15362974)
- [[sodium arsenite results in increased abundance of Arsenic] co-treated with [manganese chloride results in increased abundance of Manganese]] results in increased expression of NHEJ1 mRNA (PMID 39836092)
- [sodium arsenite results in increased abundance of Arsenic] which results in increased expression of NHEJ1 mRNA (PMID 39836092)
- [[sodium arsenite results in increased abundance of Arsenic] co-treated with [manganese chloride results in increased abundance of Manganese]] results in increased expression of NHERF2 mRNA (PMID 39836092)
- [[sodium arsenite results in increased abundance of Arsenic] co-treated with [manganese chloride results in increased abundance of Manganese]] results in decreased expression of NHLRC3 mRNA (PMID 39836092)
- [[sodium arsenite results in increased abundance of Arsenic] co-treated with [manganese chloride results in increased abundance of Manganese]] results in decreased expression of NHSL2 mRNA (PMID 39836092)
